8-cyclopentyl-1,3-dimethylxanthine
Mus musculus, Comparative Toxicogenomics Database, MeSH C053907

Interactions in context:
- [8-cyclopentyl-1,3-dimethylxanthine binds to and results in decreased activity of ADORA1 protein] inhibits the reaction [[Caffeine co-treated with [N(6)-cyclopentyladenosine binds to and results in increased activity of ADORA1 protein]] results in decreased susceptibility to Methamphetamine] (PMID 7996441)
